RHEA:20784: [protein ADP-ribosylarginine] hydrolase

Enzyme classification: EC 3.2.2.19, [protein ADP-ribosylarginine] hydrolase
Equation: N(omega)-(ADP-D-ribosyl)-L-arginine + H2O = ADP-D-ribose + L-arginine
Left side:
- N(omega)-(ADP-D-ribosyl)-L-arginine [Nω-(ADP-D-ribosyl)-L-arginine(1−)]: CHEBI:60267; formula C21H34N9O15P2, charge -1; SMILES Nc1ncnc2c1ncn2[C@@H]1O[C@H](COP(=O)([O-])OP(=O)([O-])OC[C@H]2O[C@H](NC(=[NH2+])NCCC[C@H]([NH3+])C(=O)[O-])[C@H](O)[C@@H]2O)[C@@H](O)[C@H]1O
- H2O [water]: CHEBI:15377; formula H2O, charge 0; SMILES O
Right side:
- ADP-D-ribose [ADP-D-ribose(2−)]: CHEBI:57967; formula C15H21N5O14P2, charge -2; SMILES Nc1ncnc2c1ncn2[C@@H]1O[C@H](COP(=O)([O-])OP(=O)([O-])OC[C@H]2OC(O)[C@H](O)[C@@H]2O)[C@@H](O)[C@H]1O
- L-arginine [L-argininium(1+)]: CHEBI:32682; formula C6H15N4O2, charge 1; SMILES NC(=[NH2+])NCCC[C@H]([NH3+])C(=O)[O-]
Reaction SMILES (left to right): NC1=NC=NC2=C1N=CN2[C@@H]1O[C@H](COP(=O)([O-])OP(=O)([O-])OC[C@H]2O[C@H](NC(=[NH2+])NCCC[C@H]([NH3+])C(=O)[O-])[C@H](O)[C@@H]2O)[C@@H](O)[C@H]1O.[H]O[H]>>NC1=C2/N=C\N([C@@H]3O[C@H](COP(=O)([O-])OP(=O)([O-])OC[C@H]4OC(O)[C@H](O)[C@@H]4O)[C@@H](O)[C@H]3O)C2=NC=N1.NC(=[NH2+])NCCC[C@H]([NH3+])C(=O)[O-]
Status: approved, chemically balanced.
Gene Ontology function: GO:0003875 ADP-ribosylarginine-[protein] hydrolase activity
Cross-references: MetaCyc RXN-8732; KEGG R01886

Enzymes curated in Swiss-Prot (2 proteins, 1 organisms):
- Drosophila melanogaster (Fruit fly): CG2909, ADP-ribosylarginine hydrolase CG2909 (Q9W2W5; experimental; PMID:38503748); CG3568, ADP-ribosylarginine hydrolase CG3568 (Q9W4J9; experimental; PMID:38503748)

Literature: PMID:2994036, PMID:8678289, PMID:10358013, PMID:8349667
